Organisms with evidence: Escherichia coli str. K-12 substr. MG1655, Arabidopsis thaliana, Nicotiana tabacum, Homo sapiens, Nicotiana rustica, Saccharomyces cerevisiae
Source: MetaCyc
The source copy stores no step order; order and directions below are inferred from shared metabolites.

Steps:
1. L-aspartate + NAD(P)+ => 2-iminosuccinate + NAD(P)H + 2 H+
   enzyme: L-aspartate dehydrogenase (iminosuccinate-forming), gene not recorded
2. 2-iminosuccinate + glycerone phosphate => quinolinate + 2 H2O + phosphate (EC 2.5.1.72)
   enzyme: quinolinate synthase, gene not recorded
   enzyme: quinolinate synthase [Escherichia coli], encoded by nadA (b0750); cofactors: a [4Fe-4S] iron-sulfur cluster; inhibited by oxygen; located in cytosol
   enzyme: quinolinate synthase [Arabidopsis thaliana], encoded by At5g50210; located in chloroplast
3. 5-phospho-α-D-ribose 1-diphosphate + quinolinate + 2 H+ => β-nicotinate D-ribonucleotide + diphosphate + CO2 (EC 2.4.2.19)
   enzyme: quinolinate phosphoribosyltransferase (decarboxylating) [Nicotiana tabacum], encoded by pTQPT1 (LOC107829122)
   enzyme: quinolinate phosphoribosyltransferase (decarboxylating), gene not recorded
   enzyme: quinolinate phosphoribosyltransferase (decarboxylating), gene not recorded (protein QPT subunit); activated by Mg2+; inhibited by picolinate
   enzyme: nicotinate-nucleotide pyrophosphorylase [Homo sapiens], encoded by QPRT (Q15274)
   enzyme: quinolinate phosphoribosyltransferase (decarboxylating) [Escherichia coli], encoded by nadC (b0109); cofactors: Mg2+; inhibited by phthalate (competitive), diphosphate (noncompetitive), β-nicotinate D-ribonucleotide (competitive), β-D-fructose 1,6-bisphosphate (competitive); located in cytosol
   enzyme: quinolinate phosphoribosyltransferase (decarboxylating) [Nicotiana rustica], encoded by pRQPT1 (Q9SMC1)
   enzyme: quinolinate phosphoribosyl transferase (decarboxylating) [Saccharomyces cerevisiae], encoded by BNA6 (YFR047C)
   enzyme: quinolinate phosphoribosyl transferase (decarboxylating) [Arabidopsis thaliana], encoded by At2g01350; located in chloroplast
4. β-nicotinate D-ribonucleotide + ATP + H+ => nicotinate adenine dinucleotide + diphosphate (EC 2.7.7.18)
   enzyme: nicotinamide mononucleotide adenylyltransferase [Homo sapiens], encoded by NMNAT3 (FKSG76), NMNAT2 (Q9BZQ4), NMNAT1 (Q9HAN9)
   enzyme: nicotinate mononucleotide adenylyltransferase, gene not recorded
   enzyme: nicotinate nucleotide adenylyltransferase [Saccharomyces cerevisiae], encoded by NMA2 (YGR010W)
   enzyme: nicotinate nucleotide adenylyltransferase [Saccharomyces cerevisiae], encoded by NMA1 (YLR328W); activated by Ni2+; inhibited by Hg2+
   enzyme: nicotinate-mononucleotide adenylyltransferase [Escherichia coli], encoded by nadD (b0639); cofactors: Mg2+; activated by K+; located in cytosol
5. ATP + nicotinate adenine dinucleotide + L-glutamine + H2O => H+ + L-glutamate + AMP + diphosphate + NAD+ (EC 6.3.5.1)
   enzyme: glutamine-dependent NAD(+) synthetase [Homo sapiens], encoded by NADSYN1 (Q6IA69)
   enzyme: NAD+ synthetase, glutamine dependent [Escherichia coli], encoded by nadE (b1740); located in cytosol
   enzyme: NAD synthetase (glutamine dependent), gene not recorded
   enzyme: glutamine-dependent NAD synthase, gene not recorded
   enzyme: glutamine-dependent NAD(+) synthetase [Saccharomyces cerevisiae], encoded by QNS1
6. ammonium + ATP + nicotinate adenine dinucleotide => H+ + AMP + diphosphate + NAD+ (EC 6.3.1.5)
   enzyme: NAD+ synthetase, NH3-dependent [Escherichia coli], encoded by nadE (b1740); cofactors: Mg2+; inhibited by psicofuranine, AMP, ADP, 3'-deoxyadenosine, decoyinine, adenosine; located in cytosol
   follows step 4

Genes (17): nadA, At5g50210, pTQPT1, QPRT, nadC, pRQPT1, BNA6, At2g01350, NMNAT3, NMNAT2, NMA2, NMNAT1, NMA1, nadD, NADSYN1, nadE, QNS1

Pathway name: NAD de novo biosynthesis III

Identifier: PWY-8352
Synonyms: nicotinamide adenine dinucleotide biosynthesis III
Pathway class: NAD Biosynthesis
Expected taxonomic range: Archaea; Bacteria
Key reactions: 1.4.1.21-RXN
